Arsenites
Drosophila melanogaster, Comparative Toxicogenomics Database, MeSH D018053

Interactions in context:
- GS gene results in decreased susceptibility to Arsenites (PMID 18779381)
- GS protein results in decreased susceptibility to Arsenites (PMID 18779381)
